# FCER1A
Organism: Homo sapiens
Protein name: High affinity immunoglobulin epsilon receptor subunit alpha

Receptors in cell-cell communication lists:
1. PEAR1 (Platelet endothelial aggregation receptor 1): listed by Cellinker (via LIANA)